Organosulfur degradation in Mus musculus (Mouse)

Class: Organosulfur degradation

Member: Methanethiol oxidase, gene Selenbp1, UniProt P17563, EC 1.8.3.4
  methanethiol + O2 + H2O = hydrogen sulfide + formaldehyde + H2O2 + H(+) [RHEA:11812] PMID:29255262
  Location: Nucleus. Cytoplasm, cytosol. Membrane; Peripheral membrane protein
  Function: Catalyzes the oxidation of methanethiol, an organosulfur compound known to be produced in substantial amounts by gut bacteria (PubMed:29255262). Selenium-binding protein which may be involved in the sensing of reactive xenobiotics in the cytoplasm. May be involved in intra-Golgi protein transport (By similarity).
  Evidence for the pathway: experimental (PMID:29255262)
